Pathway figure: EGFR/TGFA and TGFB/CTGF Signaling in Neuroendocrine Neoplasia: Theoretical Therapeutic Targets
Paper: EGFR/TGFα and TGFβ/CTGF Signaling in Neuroendocrine Neoplasia: Theoretical Therapeutic Targets. M. Kidd, et al. Neuroendocrinology. ;97(1):35-44. PMC3684083, F1
Candidate Homo sapiens genes, from OCR of the figure and alias matching: TGFA, EGF, EGFR, GHRH, BRAF, MTOR

Caption: EGF and TGFα are typical growth factors that transduce growth signals via EGFR (HER1), which is one member of the ErbB family of receptor tyrosine kinases. Upon ligand binding, HER1 and HER2 dimerize, resulting in autophosphorylation and activation of the intracellular kinase domains which initiates the cascade of Ras, BRAF and MEKK. The latter phosphorylates MAPK (ERK) which activates transcription factors including ELK1 positively regulating proliferation and cell survival. This pathway is well studied in a variety of cancers and can be inhibited at a number of levels including the receptor (e.g. by Nimotuzumab or Cetuximab) the kinase itself (e.g. Gefitinib) or at the level of RAF (e.g. Sorafenib). The absence of susceptible mutations in EGFR might explain the lack of efficacy of Gefitinib in GEP- and BP-NENs. Mutations in TK are associated with cross-activation of the PI3K/AKT/mTOR pathway but this appears only to be a potential relationship and has not been demonstrated in NENs. Mutations in K-Ras occur in ~2% and may lead to loss of responsiveness to EGFR monoclonal approaches. The efficacy of other agents targeting different levels of this pathway in GEP- and BP-NENs is not currently known.*=KRAS mutation
